Pathway figure: Hexosamine biosynthetic pathway (HBP)
Paper: O-Linked β-N-Acetylglucosamine (O-GlcNAc): Extensive Crosstalk with Phosphorylation to Regulate Signaling and Transcription in Response to Nutrients and Stress. Chutikarn Butkinaree, et al. Biochim Biophys Acta. ;1800(2):96. PMC2815129, Figure 1
Text mining of the figure suggests these Homo sapiens genes: OGT, GFPT1

Caption: Hexosamine biosynthetic pathway (HBP). The synthesis of UDP-GlcNAc from glucose and enzymes involved in the process are shown. Commonly used inhibitors of HBP and GlcNAcylation are shown in red.
